GMP biosynthesis in Francisella tularensis subsp. novicida (strain ATCC 15482 / CCUG 33449 / U112)

Class: Purine metabolism

Sub-pathway: GMP from XMP (L-Gln route)
Step 1 of 1: GMP synthase [glutamine-hydrolyzing], gene guaA (FTN_0897), UniProt A0Q6C0, EC 6.3.5.2
  XMP + L-glutamine + ATP + H2O = GMP + L-glutamate + AMP + diphosphate + 2 H(+) [RHEA:11680]
  Function: Catalyzes the synthesis of GMP from XMP.
  Evidence for the pathway: by sequence model
